EC 4.1.99.23: 5-hydroxybenzimidazole synthase (BRENDA)
MetaCyc pathways: 5,6-dimethylbenzimidazole biosynthesis II (anaerobic); 5-hydroxybenzimidazole biosynthesis (anaerobic); 5-methoxy-6-methylbenzimidazole biosynthesis (anaerobic); 5-methoxybenzimidazole biosynthesis (anaerobic)

Protein in Desulfuromonas acetoxidans: studied in [Mehta 2015]
Natural substrates and products in Desulfuromonas acetoxidans: 5-amino-1-(5-phospho-beta-D-ribosyl)imidazole + S-adenosyl-L-methionine + reduced acceptor -> 5-hydroxybenzimidazole + 5'-deoxyadenosine + L-methionine + formate + NH3 + phosphate + oxidized acceptor [Mehta 2015]
Cofactors in Desulfuromonas acetoxidans: S-adenosyl-L-methionine [Mehta 2015]; [4Fe-4S]-center [Mehta 2015]
Metals and ions in Desulfuromonas acetoxidans: Fe2+ (contains 3 irons per monomer) [Mehta 2015]
Subunits in Desulfuromonas acetoxidans: x * 48000, SDS-PAGE [Mehta 2015]
Cloning in Desulfuromonas acetoxidans: expressed in Escherichia coli BL21(DE3) cells [Mehta 2015]
Purification in Desulfuromonas acetoxidans: Ni-NTA column chromatography, and Superdex 200 gel filtration [Mehta 2015]
Names used in Desulfuromonas acetoxidans: bzaF [Mehta 2015]; HBI synthase [Mehta 2015]

Protein in Geobacter sulfurreducens: studied in [Hazra 2015]
Natural substrates and products in Geobacter sulfurreducens: 5-amino-1-(5-phospho-beta-D-ribosyl)imidazole + S-adenosyl-L-methionine + reduced acceptor -> 5-hydroxybenzimidazole + 5'-deoxyadenosine + L-methionine + formate + NH3 + phosphate + oxidized acceptor [Hazra 2015]
Cofactors in Geobacter sulfurreducens: S-adenosyl-L-methionine [Hazra 2015]
Names used in Geobacter sulfurreducens: bzaF [Hazra 2015]

References:
[Mehta 2015] Mehta, A.P.; Abdelwahed, S.H.; Fenwick, M.K.; Hazra, A.B.; Taga, M.E.; Zhang, Y.; Ealick, S.E.; Begley, T.P. Anaerobic 5-hydroxybenzimidazole formation from aminoimidazole ribotide an unanticipated intersection of thiamin and vitamin B12 biosynthesis (2015), J. Am. Chem. Soc., 137, 10444-10447 .
[Hazra 2015] Hazra, A.; Han, A.; Mehta, A.; Mok, K.; Osadchiy, V.; Begley, T.; Taga, M. Anaerobic biosynthesis of the lower ligand of vitamin B12 (2015), Proc. Natl. Acad. Sci. USA, 112, 10792-10797 .